Organism: Saccharomyces cerevisiae S288C
EC: 2.7.11.1
General function: response to glucose
Specific function: Casein kinases are operationally defined by their preferential utilization of acidic proteins such as caseins as substrates.

Pathways
Stress-activated signalling pathways: pheromone stress test 1 (PW012843)

Gene Ontology
Function: protein serine/threonine kinase activity; peptidyl-serine phosphorylation; protein phosphorylation; plasma membrane; regulation of cell shape; cell morphogenesis; endocytosis; response to glucose; ATP binding; nucleus

Protein: Casein kinase I homolog 1 (YCK1, YHR135C, UniProt P23291)